mir-9
Signalling relations curated in SPIKE. Organism: Homo sapiens.

Family with members: MIR9-2, MIR9-1, MIR9-3
Downstream: mir-9 inhibits (-) REST [Packer 2008, PMID 19118166]
Downstream: mir-9 inhibits (-) RCOR1 [Packer 2008, PMID 19118166]
Downstream: mir-9 inhibits (-) BACE1 [Hebert 2008, PMID 18434550]
Downstream: mir-9 inhibits (-) NFKB1 by mrna stability [Ma 2011, PMID 21502305]
Downstream: mir-9 inhibits (-) LIN28A by mrna stability [Zhong 2010, PMID 20947512]
Downstream: mir-9 inhibits (-) FOXG1 [Shibata 2008, PMID 18842901]
Downstream: mir-9 inhibits (-) PMP22 [Lau 2008, PMID 18987208]